Reaction: Phosphoenolpyruvate + H2O + D-Erythrose 4-phosphate <-> Phosphate + 2-Dehydro-3-deoxy-D-arabino-heptonate 7-phosphate (SABIO-RK)

Escherichia coli: 3-deoxy-7-phosphoheptulonate synthase (EC 2.5.1.54).
  H2O + D-Erythrose 4-phosphate + Phosphoenolpyruvate => Phosphate + 2-Dehydro-3-deoxy-D-arabino-heptonate 7-phosphate; pH 6.8, 60 °C; kcat 71 s^-1, Km(D-Erythrose 4-phosphate) 2.1e-05 M
Escherichia coli: 3-deoxy-7-phosphoheptulonate synthase (EC 2.5.1.54), aroG (P0AB91). Source: Insights into the mechanism of 3-deoxy-D-arabino-heptulosonate 7-phosphate synthase (Phe) from Escherichia coli using a transient kinetic analysis (PMID 15326172).
  Phosphoenolpyruvate + H2O + D-Erythrose 4-phosphate => Phosphate + 2-Dehydro-3-deoxy-D-arabino-heptonate 7-phosphate; cofactor Mn2+; recombinant; pH 7.5, 25 °C; concentration(Phosphoenolpyruvate) 0.0003 M, concentration(Mn2+) 0 to 0.0001 M, concentration(D-Erythrose 4-phosphate) 0.001 M, concentration(unknown compound) 5e-08 M, Kd(Mn2+) 1e-06 M, kcat 75 s^-1
  H2O + D-Erythrose 4-phosphate + Phosphoenolpyruvate => Phosphate + 2-Dehydro-3-deoxy-D-arabino-heptonate 7-phosphate; cofactor Mn2+; recombinant; pH 7.6, 25 °C; concentration(unknown compound) 8.4e-06 M, concentration(D-Erythrose 4-phosphate) 0.0005 M, concentration(Phosphoenolpyruvate) 2.52e-05 M, kcat 36 s^-1, concentration(Mn2+) 0.002 M
  D-Erythrose 4-phosphate + Phosphoenolpyruvate + H2O => 2-Dehydro-3-deoxy-D-arabino-heptonate 7-phosphate + Phosphate; cofactor Zn2+; recombinant; pH 7.6, 25 °C; concentration(unknown compound) 5e-06 M, kcat 1.8 s^-1, concentration(Zn2+) 5e-06 M, concentration(Phosphoenolpyruvate) 1.5e-05 M, concentration(D-Erythrose 4-phosphate) 0.0005 M
  D-Erythrose 4-phosphate + Phosphoenolpyruvate + H2O => 2-Dehydro-3-deoxy-D-arabino-heptonate 7-phosphate + Phosphate; cofactor Zn2+; recombinant; pH 6, 25 °C; kcat 2.3 s^-1, concentration(Phosphoenolpyruvate) 0.0003 M, concentration(Zn2+) 0 to 0.0005 M, concentration(unknown compound) 3e-06 to 7.5e-06 M, concentration(D-Erythrose 4-phosphate) 0.001 M
  D-Erythrose 4-phosphate + H2O + Phosphoenolpyruvate => 2-Dehydro-3-deoxy-D-arabino-heptonate 7-phosphate + Phosphate; cofactor Mn2+; recombinant; pH 6, 25 °C; kcat 24 s^-1, concentration(Mn2+) 0.002 M, concentration(unknown compound) 8.4e-06 M, concentration(D-Erythrose 4-phosphate) 0.0005 M, concentration(Phosphoenolpyruvate) 2.52e-05 M
  Phosphoenolpyruvate + H2O + D-Erythrose 4-phosphate => 2-Dehydro-3-deoxy-D-arabino-heptonate 7-phosphate + Phosphate; cofactor Cu2+; recombinant; pH 6.5, 25 °C; kcat 2.3 s^-1, concentration(Phosphoenolpyruvate) 3e-05 M, concentration(unknown compound) 1e-05 M, concentration(D-Erythrose 4-phosphate) 0.0005 M, concentration(Cu2+) 0.002 M
  H2O + D-Erythrose 4-phosphate + Phosphoenolpyruvate => 2-Dehydro-3-deoxy-D-arabino-heptonate 7-phosphate + Phosphate; cofactor Cu2+; recombinant; pH 7.5, 25 °C; concentration(Phosphoenolpyruvate) 0.0003 M, Kd(Cu2+) 1.2e-07 M, concentration(unknown compound) 5e-08 M, concentration(D-Erythrose 4-phosphate) 0.001 M, kcat 5.6 s^-1, concentration(Cu2+) 0 to 0.0001 M
  D-Erythrose 4-phosphate + Phosphoenolpyruvate + H2O => 2-Dehydro-3-deoxy-D-arabino-heptonate 7-phosphate + Phosphate; cofactor Zn2+; recombinant; pH 6, 25 °C; concentration(D-Erythrose 4-phosphate) 0.0005 M, concentration(Phosphoenolpyruvate) 1.5e-05 M, concentration(Zn2+) 5e-06 M, concentration(unknown compound) 5e-06 M, kcat 1.7 s^-1
Escherichia coli: 3-deoxy-8-phosphooctulonate synthase (EC 2.5.1.55), kdsA (P0A715). Source: Mechanistic insight into 3-deoxy-D-manno-octulosonate-8-phosphate synthase and 3-deoxy-D-arabino-heptulosonate-7-phosphate synthase utilizing phosphorylated monosaccharide analogues (PMID 12718525).
  H2O + D-Erythrose 4-phosphate + Phosphoenolpyruvate => 2-Dehydro-3-deoxy-D-arabino-heptonate 7-phosphate + Phosphate; rate law Michaelis-Menten; recombinant; pH 7.6, 37 °C; concentration(D-Erythrose 4-phosphate) 2e-05 to 0.0016 M, concentration(unknown compound) 1e-06 M, Km(D-Erythrose 4-phosphate) 0.000265 ± 5.2e-05 M, concentration(Phosphoenolpyruvate) 0.00015 M, kcat 0.28 ± 0.02 s^-1
Mycobacterium tuberculosis: 3-deoxy-7-phosphoheptulonate synthase (EC 2.5.1.54), aroG (O53512). Source: The structure of 3-deoxy-d-arabino-heptulosonate 7-phosphate synthase from Mycobacterium tuberculosis reveals a common catalytic scaffold and ancestry for type I and type II enzymes (PMID 16288916).
  H2O + D-Erythrose 4-phosphate + Phosphoenolpyruvate => 2-Dehydro-3-deoxy-D-arabino-heptonate 7-phosphate + Phosphate; cofactor Mn2+; rate law Michaelis-Menten; recombinant; 30 °C; Km(Phosphoenolpyruvate) 3.7e-05 ± 3e-06 M, concentration(Phosphoenolpyruvate) 7e-06 to 0.00036 M, concentration(Mn2+) 0.0001 M, kcat 3.1 ± 0.1 s^-1
  H2O + D-Erythrose 4-phosphate + Phosphoenolpyruvate => Phosphate + 2-Dehydro-3-deoxy-D-arabino-heptonate 7-phosphate; cofactor Mn2+; rate law Michaelis-Menten; recombinant; 30 °C; Km(D-Erythrose 4-phosphate) 2.5e-05 ± 3e-06 M, concentration(Mn2+) 0.0001 M, concentration(D-Erythrose 4-phosphate) 9e-06 to 0.000245 M, kcat 3.1 ± 0.1 s^-1
Pyrococcus furiosus: 3-deoxy-7-phosphoheptulonate synthase (EC 2.5.1.54).
  H2O + D-Erythrose 4-phosphate + Phosphoenolpyruvate => Phosphate + 2-Dehydro-3-deoxy-D-arabino-heptonate 7-phosphate; rate law Sequential ordered; recombinant; pH 6.8, 60 °C; kcat/Km(D-Erythrose 4-phosphate) 1.6e+05 M^-1 s^-1, concentration(Phosphoenolpyruvate) 0.0004 M, Km(D-Erythrose 4-phosphate) 9e-06 ± 1e-06 M, concentration(D-Erythrose 4-phosphate) 5.2e-06 to 0.000104 M, kcat 1.4 ± 0.1 s^-1
  Phosphoenolpyruvate + D-Erythrose 4-phosphate + H2O => 2-Dehydro-3-deoxy-D-arabino-heptonate 7-phosphate + Phosphate; rate law Sequential ordered; recombinant; pH 6.8, 60 °C; concentration(D-Erythrose 4-phosphate) 0.00048 M, Km(Phosphoenolpyruvate) 9.3e-05 ± 9e-06 M, kcat 1.4 ± 0.1 s^-1, concentration(Phosphoenolpyruvate) 2e-05 to 0.0006 M
Vigna radiata: 3-deoxy-7-phosphoheptulonate synthase (EC 2.5.1.54). Source: Differentially Regulated Isozymes of 3-Deoxy-d-arabino-Heptulosonate-7-Phosphate Synthase from Seedlings of Vigna radiata [L.] Wilczek (PMID 16664478).
  D-Erythrose 4-phosphate + H2O + Phosphoenolpyruvate => 2-Dehydro-3-deoxy-D-arabino-heptonate 7-phosphate + Phosphate; tissue seedling; inhibited by Caffeate; cofactor Co2+
  Phosphoenolpyruvate + D-Erythrose 4-phosphate + H2O => 2-Dehydro-3-deoxy-D-arabino-heptonate 7-phosphate + Phosphate; tissue seedling; activated by Mn2+; inhibited by Prephenate
  Phosphoenolpyruvate + D-Erythrose 4-phosphate + H2O => Phosphate + 2-Dehydro-3-deoxy-D-arabino-heptonate 7-phosphate; tissue seedling; activated by Mn2+; inhibited by L-Arogenate